Enzyme: galactogen 6beta-galactosyltransferase
EC 2.4.1.205
Class: Transferases > Glycosyltransferases > Hexosyltransferases
Systematic name: UDP-alpha-D-galactose:galactogen 6-beta-D-galactosyltransferase
Also called: uridine diphosphogalactose-galactogen galactosyltransferase; 1,6-D-galactosyltransferase; beta-(1-6)-D-galactosyltransferase; UDP-galactose:galactogen beta-1,6-D-galactosyltransferase

[Reaction]
UDP-alpha-D-galactose + galactogen = UDP + (1->6)-beta-D-galactosylgalactogen

[Reactions in KEGG]
UDP-alpha-D-galactose + Galactogen <=> UDP + (1->6)-beta-D-Galactosylgalactogen (R03679)

[Substrates]
UDP-alpha-D-galactose; galactogen

[Products]
UDP; (1->6)-beta-D-galactosylgalactogen

[Comment]
Galactogen from Helix pomatia is the most effective acceptor.

[History]
EC 2.4.1.205 created 1992

[References]
Goudsmit EM et al. Biosynthesis of galactogen: identification of a beta-(1----6)-D-galactosyltransferase in Helix pomatia albumen glands. Biochim Biophys Acta 992:289-97 (1989) PMID:2505854
